6,8-Dimethyl-6,7-didehydroergoline (cpd31090) in ModelSEED biochemistry

formula C16H19N2, charge 1, mass 239.1548; SMILES CC1C=[N+](C)[C@@H]2Cc3c[nH]c4cccc(c34)[C@H]2C1; InChIKey FGVUDRMBAMEJCE-SKNXHYNKSA-N

Synonyms: (2R,7R)-4,6-dimethyl-6,11-diazatetracyclo[7.6.1.02,7.012,16]hexadeca-1(16),5,9,12,14-pentaen-6-ium; 6,8-dimethyl-6,7-didehydroergolin-6-ium

KEGG C20409; MetaCyc CPD-14466; ChEBI 65034

Formed in:
- (6R,7R)-N-methyl-7-(2-methyl-3-oxopropyl)-2-azatricyclo[6.3.1.04,12]dodeca-1(11),3,8(12),9-tetraen-6-aminium => H2O + 6,8-Dimethyl-6,7-didehydroergoline (rxn40541)
Consumed in:
- NADH + H+ + 6,8-Dimethyl-6,7-didehydroergoline => NAD + Festuclavine (rxn40052, EC 1.5.1.44)